Organism: Citrobacter koseri (strain ATCC BAA-895 / CDC 4225-83 / SGSC4696)

Member: Cobalt transport protein CbiN, gene cbiN (CKO_00816), UniProt A8AEQ5
  Location: Cell inner membrane; Multi-pass membrane protein
  Function: Part of the energy-coupling factor (ECF) transporter complex CbiMNOQ involved in cobalt import.
  Evidence for the pathway: by sequence model
Member: Cobalamin biosynthesis protein CobD, gene cobD (CKO_00804), UniProt A8AEP3
  Location: Cell membrane; Multi-pass membrane protein
  Function: Converts cobyric acid to cobinamide by the addition of aminopropanol on the F carboxylic group.
  Evidence for the pathway: by sequence model
Member: Cobyric acid synthase, gene cobQ (CKO_00819), UniProt A8AEQ8
  Function: Catalyzes amidations at positions B, D, E, and G on adenosylcobyrinic A,C-diamide. NH(2) groups are provided by glutamine, and one molecule of ATP is hydrogenolyzed for each amidation.
  Evidence for the pathway: by sequence model

Sub-pathway: precorrin-2 from uroporphyrinogen III
Step 1 of 1: Siroheme synthase, gene cysG (CKO_04792), UniProt A8AQS4, EC 2.1.1.107, 1.3.1.76, 4.99.1.4
  uroporphyrinogen III + 2 S-adenosyl-L-methionine = precorrin-2 + 2 S-adenosyl-L-homocysteine + H(+) [RHEA:32459]
  precorrin-2 + NAD(+) = sirohydrochlorin + NADH + 2 H(+) [RHEA:15613]
  siroheme + 2 H(+) = sirohydrochlorin + Fe(2+) [RHEA:24360]
  Function: Multifunctional enzyme that catalyzes the SAM-dependent methylations of uroporphyrinogen III at position C-2 and C-7 to form precorrin-2 via precorrin-1. Then it catalyzes the NAD-dependent ring dehydrogenation of precorrin-2 to yield sirohydrochlorin. Finally, it catalyzes the ferrochelation of sirohydrochlorin to yield siroheme.
  Evidence for the pathway: by sequence model

Sub-pathway: sirohydrochlorin from precorrin-2
Step 1 of 1: Siroheme synthase, gene cysG (CKO_04792), UniProt A8AQS4, EC 2.1.1.107, 1.3.1.76, 4.99.1.4
  uroporphyrinogen III + 2 S-adenosyl-L-methionine = precorrin-2 + 2 S-adenosyl-L-homocysteine + H(+) [RHEA:32459]
  precorrin-2 + NAD(+) = sirohydrochlorin + NADH + 2 H(+) [RHEA:15613]
  siroheme + 2 H(+) = sirohydrochlorin + Fe(2+) [RHEA:24360]
  Evidence for the pathway: by sequence model

Sub-pathway: cob(II)yrinate a,c-diamide from sirohydrochlorin (anaerobic route)
Step 6 of 10: Cobalt-precorrin-5B C(1)-methyltransferase, gene cbiD (CKO_00806), UniProt A8AEP5, EC 2.1.1.195
  Co-precorrin-5B + S-adenosyl-L-methionine = Co-precorrin-6A + S-adenosyl-L-homocysteine [RHEA:26285]
  Evidence for the pathway: by sequence model

Sub-pathway: adenosylcobalamin from cob(II)yrinate a,c-diamide
Step 7 of 7: Adenosylcobinamide-GDP ribazoletransferase, gene cobS (CKO_00821), UniProt A8AER0, EC 2.7.8.26
  alpha-ribazole + adenosylcob(III)inamide-GDP = adenosylcob(III)alamin + GMP + H(+) [RHEA:16049]
  alpha-ribazole 5'-phosphate + adenosylcob(III)inamide-GDP = adenosylcob(III)alamin 5'-phosphate + GMP + H(+) [RHEA:23560]
  Cofactors: Mg(2+)
  Location: Cell inner membrane; Multi-pass membrane protein
  Function: Joins adenosylcobinamide-GDP and alpha-ribazole to generate adenosylcobalamin (Ado-cobalamin). Also synthesizes adenosylcobalamin 5'-phosphate from adenosylcobinamide-GDP and alpha-ribazole 5'-phosphate.
  Evidence for the pathway: by sequence model

Pathway: adenosylcobalamin biosynthesis (cofactor biosynthesis) in Citrobacter koseri (strain ATCC BAA-895 / CDC 4225-83 / SGSC4696).
